Grepafloxacin glucuronide
KEGG compound C11597
Also called: Grepafloxacin 3-glucuronide

## Properties
Formula: C25H30FN3O9
Exact mass: 535.1966
Mol weight: 535.5188

## Cross-references
PubChem: 13762
ChEBI: 5544
NIKKAJI: J2.775.232B
